Relations of Homo sapiens DIPK1A in Comparative Toxicogenomics Database, through Pathway Commons
Pathway Commons computed the links between genes from records about chemicals. Many just mean that two genes share a chemical or a treatment in the cited papers.

DIPK1A has its expression controlled by NOG [PMID 27188386].
DIPK1A is affected by (+)-catechin [PMID 24763279]; 17beta-estradiol [PMID 19619570]; 17beta-hydroxy-5alpha-androstan-3-one [PMID 29581250]; 2,2',4,4'-Tetrabromodiphenyl ether [PMID 19095052]; 2,3,7,8-tetrachlorodibenzodioxine [PMID 19619570, 19692669, 22298810, 22574217]; 3,3',4,4',5-pentachlorobiphenyl [PMID 19692669]; N(alpha)-methyl-L-tryptophan [PMID 31054353]; aflatoxin B1 [PMID 27153756]; aflatoxin M1 [PMID 30928695]; all-trans-retinoic acid [PMID 21934132, 33167477]; aristolochic acid A [PMID 33212167]; bisphenol F [PMID 31601247]; diuron [PMID 35967413]; dorsomorphin [PMID 27188386]; doxorubicin [PMID 29803840]; entinostat [PMID 27188386]; ethyl methanesulfonate [PMID 23649840]; formaldehyde [PMID 23649840]; lead(0) [PMID 28903495]; methyl methanesulfonate [PMID 23649840]; methylisothiazolinone [PMID 31629900]; methylmercury chloride [PMID 28001369]; ochratoxin A [PMID 30559759]; sunitinib [PMID 31533062]; tebufenpyrad [PMID 33512557].
DIPK1A is affected by trichostatin A [PMID 26272509, 27188386]; valproic acid [PMID 23179753, 25979313, 27188386, 29154799]; vorinostat [PMID 22083351, 27188386].